Organism: Bos taurus
Source: miRTarBase
Content: experimentally tested microRNA to target interactions; genes are those of the organism named

Repressed targets with strong evidence (2):
- FABP4 (fatty acid binding protein 4, adipocyte): Luciferase reporter assay, Western blotting, qRT-PCR; PMID 32485948
- PDGFRA (platelet derived growth factor receptor alpha): Luciferase reporter assay, Western blotting, qRT-PCR; PMID 32485948

microRNA: bta-miR-210
